Organism: Gracilaria tenuistipitata var. liui (Red alga)

Member: Thiazole synthase, gene thiG (Grc000029), UniProt Q6B924, EC 2.8.1.10
  [ThiS sulfur-carrier protein]-C-terminal-Gly-aminoethanethioate + 2-iminoacetate + 1-deoxy-D-xylulose 5-phosphate = [ThiS sulfur-carrier protein]-C-terminal Gly-Gly + 2-[(2R,5Z)-2-carboxy-4-methylthiazol-5(2H)-ylidene]ethyl phosphate + 2 H2O + H(+) [RHEA:26297]
  Location: Plastid, chloroplast
  Evidence for the pathway: by sequence model

Pathway: thiamine diphosphate biosynthesis (cofactor biosynthesis) in Gracilaria tenuistipitata var. liui (Red alga).
